N,N-diethyl-4-(phenylpiperidin-4-ylidenemethyl)benzamide
organism not stated, Comparative Toxicogenomics Database, MeSH C415566

Interactions in context:
- N,N-diethyl-4-(phenylpiperidin-4-ylidenemethyl)benzamide binds to and results in increased activity of OPRD1 protein (PMID 18539914)
